# probable secretion protein (PA3136)

Organism: Pseudomonas aeruginosa PAO1
Location: Cytoplasmic Membrane
General function: transmembrane transport, protein secretion